NAD(+) biosynthesis in Flavobacterium psychrophilum (strain ATCC 49511 / DSM 21280 / CIP 103535 / JIP02/86)

Class: Cofactor biosynthesis

Sub-pathway: deamido-NAD(+) from nicotinate D-ribonucleotide
Step 1 of 1: Probable nicotinate-nucleotide adenylyltransferase, gene nadD (FP0143), UniProt A6GVY8, EC 2.7.7.18
  nicotinate beta-D-ribonucleotide + ATP + H(+) = deamido-NAD(+) + diphosphate [RHEA:22860]
  Function: Catalyzes the reversible adenylation of nicotinate mononucleotide (NaMN) to nicotinic acid adenine dinucleotide (NaAD).
  Evidence for the pathway: by sequence model

Sub-pathway: quinolinate from L-kynurenine
Step 1 of 3: Kynurenine 3-monooxygenase, gene kmo (FP2212), UniProt A6H1P4, EC 1.14.13.9
  L-kynurenine + NADPH + O2 + H(+) = 3-hydroxy-L-kynurenine + NADP(+) + H2O [RHEA:20545]
  Cofactors: FAD
  Function: Catalyzes the hydroxylation of L-kynurenine (L-Kyn) to form 3-hydroxy-L-kynurenine (L-3OHKyn). Required for synthesis of quinolinic acid.
  Evidence for the pathway: by sequence model
Step 2 of 3: Kynureninase, gene kynU (FP2215), UniProt A6H1P7, EC 3.7.1.3
  L-kynurenine + H2O = anthranilate + L-alanine + H(+) [RHEA:16813]
  3-hydroxy-L-kynurenine + H2O = 3-hydroxyanthranilate + L-alanine + H(+) [RHEA:25143]
  Cofactors: pyridoxal 5'-phosphate
  Evidence for the pathway: by sequence model
